BRI3BP (Homo sapiens): relations recorded in Comparative Toxicogenomics Database
Pathway Commons computed the links between genes from records about chemicals. Many just mean that two genes share a chemical or a treatment in the cited papers.

BRI3BP has its expression controlled by ESR2 [PMID 20404318]; NOG [PMID 27188386].
BRI3BP is affected by 17beta-estradiol [PMID 20404318, 23019147]; 2,2',4,4'-Tetrabromodiphenyl ether [PMID 19095052]; 2-methylcholine [PMID 21179406]; Arsenic [PMID 25304211]; CGP 52608 [PMID 28238834]; Copper [PMID 20971185]; Enterolactone [PMID 19167446]; N(alpha)-methyl-L-tryptophan [PMID 31054353]; aristolochic acid A [PMID 33212167]; benzo[a]pyrene [PMID 27901495]; bisphenol A [PMID 30903817, 31601247]; copper(II) sulfate [PMID 19549813]; cosmetic [PMID 33325755]; coumestrol [PMID 19167446]; dioxygen [PMID 26516004]; dorsomorphin [PMID 27188386]; doxorubicin [PMID 29803840]; entinostat [PMID 26272509, 27188386]; flame retardant [PMID 33325755]; ivermectin [PMID 32959892]; lead(0) [PMID 19921347]; methylmercury chloride [PMID 28001369]; panobinostat [PMID 26272509]; paracetamol [PMID 22230336]; perfluorooctanoic acid [PMID 26879310, 33325755].
BRI3BP is affected by phytoestrogen [PMID 33325755]; plasticiser [PMID 33325755]; sodium arsenite [PMID 28595984, 34032870]; sunitinib [PMID 31533062]; temozolomide [PMID 31758290]; trichostatin A [PMID 24935251, 26272509]; valproic acid [PMID 23179753, 24383497, 24935251, 26272509, 27188386].
BRI3BP is in a complex with RORA.